# 6-Azaequilenin
KEGG compound C15325
Also called: 3-Hydroxy-6-azaestra-1,3,5(10),6,8-pentaen-17-one

## Properties
- Formula: C17H17NO2
- Exact mass: 267.1259
- Mol weight: 267.3224

## Cross-references
- PubChem: 17396322
- ChEBI: 79827
- NIKKAJI: J81.987E
